Complex: DGKZ-RASGRP1-HRAS complex
Species: Homo sapiens
Database: CORUM
Functions: Ras protein signal transduction
Cell line: HEK293 cells
Purification: coimmunoprecipitation
Reference: PMID 11257115

Subunits (3):
- DGKZ (diacylglycerol kinase zeta): Diacylglycerol kinase zeta
- HRAS (HRas proto-oncogene, GTPase): GTPase HRas
- RASGRP1 (RAS guanyl releasing protein 1): RAS guanyl-releasing protein 1
